Pathway: glycolate biosynthesis
Organism: Salmonella choleraesuis (strain SC-B67)

Class: Organic acid metabolism

Sub-pathway: glycolate from 2-phosphoglycolate
Step 1 of 1: Phosphoglycolate phosphatase, gene SCH_3414, UniProt Q57IZ2, EC 3.1.3.18
  2-phosphoglycolate + H2O = glycolate + phosphate [RHEA:14369]
  Cofactors: Mg(2+), chloride
  Function: Specifically catalyzes the dephosphorylation of 2-phosphoglycolate. Is involved in the dissimilation of the intracellular 2-phosphoglycolate formed during the DNA repair of 3'-phosphoglycolate ends, a major class of DNA lesions induced by oxidative stress.
  Evidence for the pathway: by sequence model
